Text mining of the figure suggests these Homo sapiens genes: PDK1, SAV1, LAT

Caption: PDK1 and the Salvador/Warts/Hippo (SWH) pathway. When epidermal growth factor receptor (EGFR) signaling is active, PDK1 is recruited to the cell membrane and the core components of the HIPPO pathway are not forming a complex, thus YAP protein is in its inactive form and can insert the nucleus and act as a transcription factor for growth-promoting genes. On the opposite, in the absence of growth stimuli, a cytosolic complex is formed between the core proteins of the HIPPO pathway and PDK1, which phosphorylates YAP and renders it in the cytoplasm, excluding its nuclear entry.
Paper: Targeting PDK1 for Chemosensitization of Cancer Cells. Aikaterini Emmanouilidi, et al. Cancers (Basel). 2017 Oct;9(10):140. PMC5664079, F3
Pathway figure: PDK1 and the Salvador/Warts/Hippo (SWH) pathway
